Nfkb2: innate immunity interactions
Curated in InnateDB. Organism: Mus musculus.

Eed physically associates with Nfkb2 (physical association). coimmunoprecipitation, stem cell, embryo, PMID 24457600
Nfkb2 physically associates with Cr2 promoter (physical association; Cr2 DNA). chromatin immunoprecipitation assay, b cell, spleen, PMID 17140663; chromatin immunoprecipitation assay, splenocyte, spleen, PMID 17513763
Nfkb2 physically associates with Fcer2a promoter (physical association; Fcer2a DNA). chromatin immunoprecipitation assay, b cell, spleen, PMID 17140663; chromatin immunoprecipitation assay, splenocyte, spleen, PMID 17513763